Pathway figure: Newfound functions of tryptophan in immune responses might be influenced by NAD+
Paper: Aspects of Tryptophan and Nicotinamide Adenine Dinucleotide in Immunity: A New Twist in an Old Tale. Hector Rodriguez Cetina Biefer, et al. Int J Tryptophan Res. 2017;10:1178646917713491. PMC5476425, F1

Caption: Newfound functions of tryptophan in immune responses might be influenced by NAD+. De novo synthesis of NAD+ through QUIN appears to have an important role in immune regulation and tolerance. CNS indicates central nervous system; IDO, indoleamine 2,3-dyoxygenase; KYNp, kynurenine pathway; NAD+, nicotinamide adenine dinucleotide; QUIN, quinolinic acid; TDO, tryptophan 2,3-dyoxygenase; Tph1, tryptophan hydroxylase 1; Tph2, tryptophan hydroxylase 2; Tregs, regulatory T-cells; TRP, tryptophan.
